pregnane conjugates

SwissLipids class SLM:000782307.
Parent class: Pregnane derivatives
ChEBI: CHEBI:167108
Lipid structures in the class: 1